Compound: D-galacto-Hexodialdose
KEGG compound C03269

Properties
Formula: C6H10O6
Exact mass: 178.0477
Mol weight: 178.14

Reactions
D-Galactose + Oxygen <=> D-galacto-Hexodialdose + Hydrogen peroxide (R01099, EC 1.1.3.9)

Cross-references
PubChem: 6132
ChEBI: 16222 166508
NIKKAJI: J2.741.450H
